IMP biosynthesis via de novo pathway in Nitrobacter winogradskyi (strain ATCC 25391 / DSM 10237 / CIP 104748 / NCIMB 11846 / Nb-255)

Class: Purine metabolism

Sub-pathway: 5-amino-1-(5-phospho-D-ribosyl)imidazole from N(2)-formyl-N(1)-(5-phospho-D-ribosyl)glycinamide
Step 1 of 2: Phosphoribosylformylglycinamidine synthase subunit PurL, gene purL (Nwi_1308), UniProt Q3ST22, EC 6.3.5.3
  N(2)-formyl-N(1)-(5-phospho-beta-D-ribosyl)glycinamide + L-glutamine + ATP + H2O = 2-formamido-N(1)-(5-O-phospho-beta-D-ribosyl)acetamidine + L-glutamate + ADP + phosphate + H(+) [RHEA:17129]
  Location: Cytoplasm
  Evidence for the pathway: by sequence model
Step 1 of 2: Phosphoribosylformylglycinamidine synthase subunit PurQ, gene purQ (Nwi_1306), UniProt Q3ST24, EC 6.3.5.3, 3.5.1.2
  N(2)-formyl-N(1)-(5-phospho-beta-D-ribosyl)glycinamide + L-glutamine + ATP + H2O = 2-formamido-N(1)-(5-O-phospho-beta-D-ribosyl)acetamidine + L-glutamate + ADP + phosphate + H(+) [RHEA:17129]
  L-glutamine + H2O = L-glutamate + NH4(+) [RHEA:15889]
  Location: Cytoplasm
  Evidence for the pathway: by sequence model
Step 2 of 2: Phosphoribosylformylglycinamidine cyclo-ligase, gene purM (Nwi_1597), UniProt Q3SS83, EC 6.3.3.1
  2-formamido-N(1)-(5-O-phospho-beta-D-ribosyl)acetamidine + ATP = 5-amino-1-(5-phospho-beta-D-ribosyl)imidazole + ADP + phosphate + H(+) [RHEA:23032]
  Location: Cytoplasm
  Evidence for the pathway: by sequence model
